Adenine
Eisenia fetida, Comparative Toxicogenomics Database, MeSH D000225

Effects on cell and tissue processes:
- [tebuconazole affects adenine metabolic process] which results in increased abundance of Adenine, in Body Regions (PMID 32151865)
